Curated chemical-gene interactions, Comparative Toxicogenomics Database
Organism: Metaphire posthuma

The compound binds to protein:
- MT2 (PMID 18834958)

Compound: zinc chloride (MeSH C016837)
